A glycan

Properties:
  Composition: (LAra)2 (Xyl)3 (*)2

Classification:
  Compounds with biological roles > Carbohydrates > Polysaccharides > Heteropolysaccharides

Name of this glycan: Arabinoxylan
KEGG glycan G11619
Also called: (LAra)2 (Xyl)3 (*)2

Cross-references:
  GlyTouCan: G64481ZQ
